YML053C (SGD:S000004517)
Organism: Saccharomyces cerevisiae S288C
Type: Gene Ontology causal activity model

Annotated activities:
- YML053C has no recorded molecular function [GO_REF:0000015]
- YML053C has no recorded biological process [GO_REF:0000015]
Other statements:
- YML053C (located in cytoplasm) [PMID 14562095]
- YML053C (located in nucleus) [PMID 14562095]